Sgk1 (serum/glucocorticoid regulated kinase 1)
Mus musculus, PhosphoSitePlus regulatory sites

Protein type: EC 2.7.11.1; KINASE; Kinase, protein; Motility/polarity/chemotaxis; Protein kinase, AGC; Protein kinase, Ser/Thr (non-receptor)
UniProt: Q9WVC6

Modified sites with a known effect (1):
- S422 phosphorylation: AEAFLGFsYAPPVDS | domain Pkinase_C | function: ubiquitination; phosphorylation; enzymatic activity, induced | note: inhibits ENAC ubiquitination and degradation; induce AMPKA phosphorylation and inhibits AKT phosphorylation | PMID 34610303; 35058797
